Ionomycin
Bos taurus, Comparative Toxicogenomics Database, MeSH D015759

Ionomycin results in increased activity of protein:
- NOS2 (PMID 21289285)

Ionomycin results in increased secretion of protein modified form:
- ORM1 (PMID 18584879)

Interactions in context:
- (2-boronoethyl)-cysteine inhibits the reaction [[AGT protein modified form results in increased expression of ARG1 protein] inhibits the reaction [[Ionomycin results in increased activity of NOS2 protein] which results in increased chemical synthesis of Nitric Oxide]] (PMID 21289285)
- 2-methyl-1-((4-methyl-5-isoquinolinyl)sulfonyl)homopiperazine inhibits the reaction [AGT protein modified form inhibits the reaction [[Ionomycin results in increased activity of NOS2 protein] which results in increased chemical synthesis of Nitric Oxide]] (PMID 21289285)
- 4-(4-fluorophenyl)-2-(4-hydroxyphenyl)-5-(4-pyridyl)imidazole inhibits the reaction [AGT protein modified form inhibits the reaction [[Ionomycin results in increased activity of NOS2 protein] which results in increased chemical synthesis of Nitric Oxide]] (PMID 21289285)
- AGT protein modified form inhibits the reaction [[Ionomycin results in increased activity of NOS2 protein] which results in increased chemical synthesis of Nitric Oxide] (PMID 21289285)
- [AGT protein modified form results in increased expression of ARG1 protein] inhibits the reaction [[Ionomycin results in increased activity of NOS2 protein] which results in increased chemical synthesis of Nitric Oxide] (PMID 21289285)
- Simvastatin inhibits the reaction [AGT protein modified form inhibits the reaction [[Ionomycin results in increased activity of NOS2 protein] which results in increased chemical synthesis of Nitric Oxide]] (PMID 21289285)
- Y 27632 inhibits the reaction [AGT protein modified form inhibits the reaction [[Ionomycin results in increased activity of NOS2 protein] which results in increased chemical synthesis of Nitric Oxide]] (PMID 21289285)
- Anisomycin inhibits the reaction [[Ionomycin results in increased activity of NOS2 protein] which results in increased chemical synthesis of Nitric Oxide] (PMID 21289285)
- [Ionomycin results in increased activity of NOS2 protein] which results in increased chemical synthesis of Nitric Oxide (PMID 21289285)
